MNXR177176: RXN-8314.c

Reaction: 1-18:2-2-18:3-digalactosyldiacylglycerol (MNXM9565) = 1-18:3-2-18:3-digalactosyldiacylglycerol (MNXM9573)
Not balanced or not checked.
EC numbers: 1.14.99.-

The same reaction in each source database:
- ModelSEED rxn24799 (RXN-8314.c): 1-(9Z,12Z-octadecenoyl)-2-(9Z,12Z,15Z-octadecatrienoyl)-3-O-[alpha-D-galactosyl-(1->6)-O-beta-D-galactosyl]-sn-glycerol = 2 H+ + 1,2-(9Z,12Z,15Z-octadecatrienoyl)-3-O-[alpha-D-galactosyl-(1->6)-O-beta-D-galactosyl]-sn-glycerol
- ModelSEED rxn24800 (RXN-8314.d): 1-(9Z,12Z-octadecenoyl)-2-(9Z,12Z,15Z-octadecatrienoyl)-3-O-[alpha-D-galactosyl-(1->6)-O-beta-D-galactosyl]-sn-glycerol = 2 H+ + 1,2-(9Z,12Z,15Z-octadecatrienoyl)-3-O-[alpha-D-galactosyl-(1->6)-O-beta-D-galactosyl]-sn-glycerol
